Pathway figure: Pyroptotic cell death in SARS-CoV-2 infection: revealing its roles during the immunopathogenesis of COVID-19
Paper: Pyroptotic cell death in SARS-CoV-2 infection: revealing its roles during the immunopathogenesis of COVID-19. Man Wang, et al. Int J Biol Sci. 2022;18(15):5827-5848. PMC9576507, F1

Caption: Schematic representation of the SARS-CoV-2 life cycle. The binding of SARS-CoV-2 spike (S) protein to the ACE2 receptor on the host cell surface leads to the fusion of viral and cellular membrane. The cellular surface serine protease TMPRSS2 is required for the priming of viral S protein. SARS-CoV-2 enters the host cell through the endosomal pathway, followed by the release of nucleocapsid into the cytoplasm. The virus then dissolves its protein shells and releases its genome inside the cell. The viral RNA attaches to the cell translation machinery to synthesize two large polyproteins (pp1a and pp1ab). These polyproteins are broken down into smaller NSPs by host and viral proteases. Among them, RdRp is the core catalytic subunit that drives the replication and amplification of viral RNA genome. The resultant negative-sense RNA acts as a template to produce genomic RNA and a collection of subgenomic RNAs (sgRNAs) that encode viral structural and accessory proteins. The viral RNA and N protein are synthesized in the cytoplasm. Viral S, M and E proteins are translated from sgRNAs by the ribosomes present in the endoplasmic reticulum (ER) and are subsequently embedded in an intermediate compartment of ER with Golgi (ERGIC). The viral genome is encapsulated by N proteins and assembled with the structural proteins in ERGIC. The mature virion is formed by budding from the lumen of ERGIC. The progeny virus is then liberated into the extracellular environment via exocytosis. SARS-CoV-2, severe acute respiratory syndrome coronavirus 2; TMPRSS2, transmembrane protease serine 2; ACE2, angiotensin-converting enzyme 2; RdRp, RNA-dependent RNA polymerase; ERGIC, endoplasmic reticulum-Golgi intermediate compartment; N, nucleocapsid; S, spike; M, membrane; E, envelope.
